# BMS-268770
KEGG compound C14123

[Properties]
  Formula: C23H30N4O4S2
  Exact mass: 490.1708
  Mol weight: 490.6387

[Cross-references]
  PubChem: 7846938
  ChEBI: 34550
  NIKKAJI: J2.788.030D
